Curated chemical-gene interactions, Comparative Toxicogenomics Database
Organism: Bos taurus

The compound results in increased expression of mRNA:
- CYP1A1, CYP1B1 (PMID 21803134)
- OXT, PAM (PMID 19383538)

The compound results in increased expression of protein:
- CYP1A1 (PMID 25251150)
- PTGS2 (PMID 19549555)

The compound results in decreased expression of mRNA:
- GSTA2 (PMID 25251150)

The compound results in increased secretion of protein:
- OXT (PMID 16780177)

The compound affects the expression of mRNA:
- PAM (PMID 20633573)

Interactions in context:
- [the compound co-treated with 3,4,5,3',4'-pentachlorobiphenyl co-treated with 3,4,5,3',4',5'-hexachlorobiphenyl] results in increased expression of BAX mRNA (PMID 16322545)
- 2,4,5,2',4',5'-hexachlorobiphenyl inhibits the reaction [the compound results in increased expression of CYP1A1 mRNA] (PMID 21803134)
- alpha-naphthoflavone inhibits the reaction [the compound results in increased expression of CYP1A1 mRNA] (PMID 21803134)
- 2,4,5,2',4',5'-hexachlorobiphenyl inhibits the reaction [the compound results in increased expression of CYP1B1 mRNA] (PMID 21803134)
- alpha-naphthoflavone inhibits the reaction [the compound results in increased expression of CYP1B1 mRNA] (PMID 21803134)
- the compound inhibits the reaction [FSHB protein results in increased secretion of Estradiol] (PMID 16967098)
- the compound inhibits the reaction [FSHB protein results in increased secretion of Progesterone] (PMID 16967098)
- the compound affects the reaction [LHB protein results in increased secretion of OXT protein] (PMID 16780177)
- the compound inhibits the reaction [LHB protein results in increased secretion of Progesterone] (PMID 16967098)
- Genistein inhibits the reaction [the compound results in increased secretion of OXT protein] (PMID 16967098)
- Mifepristone inhibits the reaction [the compound results in increased secretion of OXT protein] (PMID 16967098)

Effects on cell and tissue processes:
- the compound inhibits the reaction [FSHB protein affects cellular calcium ion homeostasis], in Ovary, Granulosa Cells, Cells, Cultured (PMID 24195274)
- the compound inhibits the reaction [LHB protein affects cellular calcium ion homeostasis], in Ovary, Corpus Luteum, Luteal Cells, Cells, Cultured (PMID 24195274)

Compound: 3,4,3',4'-tetrachlorobiphenyl (MeSH C028451)
